Complex: TICAM1-TLR3 complex
Species: Homo sapiens
Database: CORUM
Synonyms: TLR3-TICAM1 complex: Toll-like receptor 3-TICAM1 complex
Functions: pattern recognition receptor signaling pathway; toll-like receptor signaling pathway; MyD88-independent toll-like receptor signaling pathway; defense response; positive regulation of type I interferon production; positive regulation of interferon-beta production; toll-like receptor 3 signaling pathway; response to dsRNA; innate immune response
Cell line: HEK293 cells
Purification: anti tag coimmunoprecipitation
Reference: PMID 12539043

Subunits (2):
- TICAM1 (TIR domain containing adaptor molecule 1): TIR domain-containing adapter molecule 1
- TLR3 (toll like receptor 3): Toll-like receptor 3
